(2S,3R)-3-hydroxybutane-1,2,3-tricarboxylate hydro-lyase
KEGG reaction R04425

[Equation]
(2S,3R)-3-Hydroxybutane-1,2,3-tricarboxylate <=> (Z)-But-2-ene-1,2,3-tricarboxylate + H2O

[Compounds]
* H2O (C00001, H2O)
* (Z)-But-2-ene-1,2,3-tricarboxylate (C04225, C7H8O6)
* (2S,3R)-3-Hydroxybutane-1,2,3-tricarboxylate (C04593, C7H10O7)

[Substrate-product pairs]
* (Z)-But-2-ene-1,2,3-tricarboxylate / (2S,3R)-3-Hydroxybutane-1,2,3-tricarboxylate (RC01153)

[Pathways]
* Propanoate metabolism (map00640)
* Metabolic pathways (map01100)
* Microbial metabolism in diverse environments (map01120)
* Carbon metabolism (map01200)

[Modules]
* Methylcitrate cycle (M00982)

[Enzymes]
* 2-methylisocitrate dehydratase (EC 4.2.1.99)

[Orthologs]
* aconitate hydratase 2 / 2-methylisocitrate dehydratase (acnB, K01682): E. coli acnB
* aconitate hydratase A / 2-methylisocitrate dehydratase (acnA, K27802): E. coli acnA

[Comment]
* reversible reaction
* Ref. 1: Biosci. Biotech. Biochem., 59 (11), 2013-2017, 1995

[Cross-references]
* RHEA: 17944
